Amcenestrant (JAN/USAN/INN)
KEGG drug D12145

[Properties]
Formula: C31H30Cl2FNO3
Exact mass: 553.1587
Mol weight: 554.47

[Efficacy]
Antineoplastic, Selective estrogen receptor downregulator

[Targets]
NR3A1 (ESR1)

[Pathways of the targets]
Estrogen signaling pathway (hsa04915)
Pathways in cancer (hsa05200)

[Classification]
Target-based classification of drugs > Nuclear receptors > Estrogen like receptors > Estrogen receptor > NR3A1 (ESR1)

[Comment]
Selective estrogen receptor downregulator (SERD)
Treatment of breast cancer

[Cross-references]
CAS: 2114339-57-8
PubChem: 497620558
PDB-CCD: L5B[PDBj]
